Methylmercury Compounds
Neogale vison, Comparative Toxicogenomics Database, MeSH D008767

Interactions in context:
- Methylmercury Compounds inhibits the reaction [Pirenzepine binds to CHRM1 protein] (PMID 18295336)
- Methylmercury Compounds promotes the reaction [Pirenzepine binds to CHRM1 protein] (PMID 18295336)
- Methylmercury Compounds inhibits the reaction [AFDX 384 binds to CHRM2 protein] (PMID 18295336)
- Methylmercury Compounds promotes the reaction [AFDX 384 binds to CHRM2 protein] (PMID 18295336)
